Caption: Proposed signaling pathway for ATP release from erythrocytes in response to exposure to low O2. Exposure of erythrocytes of low O2 results in desaturation of hemoglobin and activation of Gi leading to increases in cAMP that are regulated by PDE3B activity. Increases in cAMP activate PKA and, subsequently, CFTR. The final conduit for ATP release in this pathway is pannexin 1.Abbreviations: EC = endothelial cells, SMC = vascular smooth muscle cells; Gi = heterotrimeric G protein; PDE3B = phosphodiesterase 3B; cAMP = cyclic adenosine monophosphate; AMP = adenosine monophosphate; AC = adenylyl cyclase; PKA = protein kinase A; CFTR = cystic fibrosis transmembrane conductance regulator; ATP = adenosine triphosphate; P2y = purinergic receptor of the P2y group; NO = nitric oxide; PGI2 = prostacyclin; EDHF = endothelium-derived hyperpolarizing factors; (+) = activation and (−) = inhibition.
Paper: Erythrocyte-derived ATP and perfusion distribution: Role of intracellular and intercellular communication. Randy S. Sprague, et al. Microcirculation. ;19(5):430-439. PMC3324633, F3
Pathway figure: Proposed signaling pathway for ATP release from erythrocytes in response to exposure to low O2
